Enzyme: glycoprotein 2-beta-D-xylosyltransferase
EC 2.4.2.38
Class: Transferases > Glycosyltransferases > Pentosyltransferases
Systematic name: UDP-alpha-D-xylose:N4-{beta-D-GlcNAc-(1->2)-alpha-D-mannosyl-(1->3)-[beta-D-GlcNAc-(1->2)-alpha-D-mannosyl-(1->6)]-beta-D-mannosyl-(1->4)-beta-D-GlcNAc-(1->4)-beta-D-GlcNAc}-L-asparaginyl-[protein] 2-beta-D-xylosyltransferase (configuration-inverting)
Also called: beta1,2-xylosyltransferase; UDP-D-xylose:glycoprotein (D-xylose to the 3,6-disubstituted mannose of 4-N-{N-acetyl-beta-D-glucosaminyl-(1->2)-alpha-D-mannosyl-(1->3)-[N-acetyl-beta-D-glucosaminyl-(1->2)-alpha-D-mannosyl-(1->6)]-beta-D-mannosyl-(1->4)-N-acetyl-beta-D-glucosaminyl-(1->4)-N-acetyl-beta-D-glucosaminyl}asparagine) 2-beta-D-xylosyltransferase; UDP-D-xylose:glycoprotein (D-xylose to the 3,6-disubstituted mannose of N4-{N-acetyl-beta-D-glucosaminyl-(1->2)-alpha-D-mannosyl-(1->3)-[N-acetyl-beta-D-glucosaminyl-(1->2)-alpha-D-mannosyl-(1->6)]-beta-D-mannosyl-(1->4)-N-acetyl-beta-D-glucosaminyl-(1->4)-N-acetyl-beta-D-glucosaminyl}asparagine) 2-beta-D-xylosyltransferase

Reaction
- UDP-alpha-D-xylose + N4-{beta-D-GlcNAc-(1->2)-alpha-D-Man-(1->3)-[beta-D-GlcNAc-(1->2)-alpha-D-Man-(1->6)]-beta-D-Man-(1->4)-beta-D-GlcNAc-(1->4)-beta-D-GlcNAc}-L-asparaginyl-[protein] = UDP + N4-{beta-D-GlcNAc-(1->2)-alpha-D-Man-(1->3)-[beta-D-GlcNAc-(1->2)-alpha-D-Man-(1->6)]-[beta-D-Xyl-(1->2)]-beta-D-Man-(1->4)-beta-D-GlcNAc-(1->4)-beta-D-GlcNAc}-L-asparaginyl-[protein]

Reactions in KEGG
- UDP-D-xylose + G00015 <=> UDP + G00179 (R06016)

Substrates
- UDP-alpha-D-xylose; N4-{beta-D-GlcNAc-(1->2)-alpha-D-Man-(1->3)-[beta-D-GlcNAc-(1->2)-alpha-D-Man-(1->6)]-beta-D-Man-(1->4)-beta-D-GlcNAc-(1->4)-beta-D-GlcNAc}-L-asparaginyl-[protein]

Products
- UDP; N4-{beta-D-GlcNAc-(1->2)-alpha-D-Man-(1->3)-[beta-D-GlcNAc-(1->2)-alpha-D-Man-(1->6)]-[beta-D-Xyl-(1->2)]-beta-D-Man-(1->4)-beta-D-GlcNAc-(1->4)-beta-D-GlcNAc}-L-asparaginyl-[protein]

Pathways
- Various types of N-glycan biosynthesis (map00513)
- Metabolic pathways (map01100)

Comment
- Specific for N-linked oligosaccharides (N-glycans).

Orthologs
- glycoprotein 2-beta-D-xylosyltransferase (XYLT, K03714): Arabidopsis XYLT

History
- EC 2.4.2.38 created 2001

References
- Zeng Y et al. Purification and specificity of beta1,2-xylosyltransferase, an enzyme that contributes to the allergenicity of some plant proteins. J Biol Chem 272:31340-7 (1997) PMID:9395463
- Strasser R et al. Molecular cloning and functional expression of beta1, 2-xylosyltransferase cDNA from Arabidopsis thaliana. FEBS Lett 472:105-8 (2000) PMID:10781814
